Malonyl-CoA biosynthesis in Bartonella tribocorum (strain DSM 28219 / CCUG 45778 / CIP 105476 / IBS 506)

Class: Lipid metabolism

Sub-pathway: malonyl-CoA from acetyl-CoA
Step 1 of 1: Acetyl-coenzyme A carboxylase carboxyl transferase subunit alpha, gene accA (BT_2658), UniProt A9IZR9, EC 2.1.3.15
  N(6)-carboxybiotinyl-L-lysyl-[protein] + acetyl-CoA = N(6)-biotinyl-L-lysyl-[protein] + malonyl-CoA [RHEA:54728]
  Location: Cytoplasm
  Function: Component of the acetyl coenzyme A carboxylase (ACC) complex. First, biotin carboxylase catalyzes the carboxylation of biotin on its carrier protein (BCCP) and then the CO(2) group is transferred by the carboxyltransferase to acetyl-CoA to form malonyl-CoA.
  Evidence for the pathway: by sequence model
Step 1 of 1: Acetyl-coenzyme A carboxylase carboxyl transferase subunit beta, gene accD (BT_0035), UniProt A9IL94, EC 2.1.3.15
  N(6)-carboxybiotinyl-L-lysyl-[protein] + acetyl-CoA = N(6)-biotinyl-L-lysyl-[protein] + malonyl-CoA [RHEA:54728]
  Location: Cytoplasm
  Evidence for the pathway: by sequence model
